Caption: Relay catalysis pathways recommended by the KG-based recommendation system. Panel (a) displays a three-step pathway recommended for the synthesis of ethylene that is consistent with reported [1] relay catalysis pathways. Panels (b) and (c) display three-step pathways recommended for the synthesis of ethanol, consistent with reported [3,9] relay catalysis pathways. Panel (d) displays a two-step pathway recommended for the synthesis of FDCA, consistent with reported [51] relay catalysis pathways
Paper: Synergizing a knowledge graph and large language model for relay catalysis pathway recommendation. Fei Fu, et al. Natl Sci Rev. 2025 Aug;12(8). PMC12374726, F5
Pathway figure: Relay catalysis pathways recommended by the KG-based recommendation system
